Pathway figure: Metabolic and transcriptional profiles for components of the TCA cycle (A) and BCAA biosynthetic pathway (B)
Paper: Changes in Transcription and Metabolism During the Early Stage of Replicative Cellular Senescence in Budding Yeast. Yuka Kamei, et al. J Biol Chem. 2014 Nov 14;289(46):32081-32093. PMC4231685, F9
Candidate Homo sapiens genes, from OCR of the figure and alias matching: PDA1, SQSTM1, ACO2, ACO1, MDH2, MDH1, IDH1, IDH2

Caption: Metabolic and transcriptional profiles for components of the TCA cycle (A) and BCAA biosynthetic pathway (B). Bar graphs show the amount of the metabolite relative to the 1st generation. A significant increase or decrease relative to the level in the 4th generation (p < 0.05) is represented by a red or blue bar, respectively. Enhanced and reduced expression of the designated enzyme gene is shown as red and blue boxes labeled with the generation number, respectively.
